Gut Dysbiosis and Intestinal Barrier Dysfunction: Potential Explanation for Early-Onset Colorectal Cancer
Gut Dysbiosis and Intestinal Barrier Dysfunction: Potential Explanation for Early-Onset Colorectal Cancer. Siti Maryam Ahmad Kendong, et al. Front Cell Infect Microbiol. 2021;11:744606. PMC8710575, F1

The possible pathway of early-onset colorectal cancer (EOCRC). Inflammatory diet (high fat and sugar diet), endogenous N-nitroso compound (NOC), polycyclic aromatic hydrocarbons (PAH), heterocyclic amines (HCA), heme, stress, F. nucleatum and B. fragilis toxin (BFT), produced by enterotoxigenic B. fragilis (ETBF), induced inflammation through stimulation of inflammatory cytokines and causes (i) the activation of β-catenin and STAT3 signaling pathway; and the activation of transforming growth factor beta 1 (TGFB1) pathway ().

Text mining of the figure suggests these Homo sapiens genes: CDH1, PAH, STAT3, CTNNB1, TGFBI
